L-lysine biosynthesis via DAP pathway in Clostridium botulinum (strain Langeland / NCTC 10281 / Type F)

Class: Amino-acid biosynthesis

Sub-pathway: LL-2,6-diaminopimelate from (S)-tetrahydrodipicolinate (acetylase route)
Step 1 of 3: 2,3,4,5-tetrahydropyridine-2,6-dicarboxylate N-acetyltransferase, gene dapH (CLI_3220), UniProt A7GI22, EC 2.3.1.89
  (S)-2,3,4,5-tetrahydrodipicolinate + acetyl-CoA + H2O = L-2-acetamido-6-oxoheptanedioate + CoA [RHEA:13085]
  Evidence for the pathway: by sequence model
